Involvement of P4HB in potential signaling pathways affecting chemosensitivity, invasion and migration in HepG2/ADR cells
P4HB modulates epithelial-mesenchymal transition and the β-catenin/Snail pathway influencing chemoresistance in liver cancer cells. Xing Ma, et al. Oncol Lett. 2020 Jul;20(1):257-265. PMC7285890, F8

Involvement of P4HB in potential signaling pathways affecting chemosensitivity, invasion and migration in HepG2/ADR cells. P4HB influences chemosensitivity, invasion and migration of HepG2/ADR cells via EMT, which is regulated by the β-catenin/Snail pathway. P4HB, prolyl 4-hydroxylase beta polypeptide; EMT, epithelial-mesenchymal transition.

Candidate Homo sapiens genes, from OCR of the figure and alias matching: SNAI1, CTNNB1, ITK, SLC22A3
